Collateral Lethality: A new therapeutic strategy in oncology
Collateral Lethality: A new therapeutic strategy in oncology. Florian L. Muller, et al. Trends Cancer. ;1(3):161-173. PMC4746004, Figure 4

Nucleotide biosynthesis for DNA and RNA requires Ribose-5-phosphate, which can be derived from either Glucose-6-phosphate through the oxidative arm of the pentose phosphate shunt or the glycolytic intermediates, fructose-6-phosphate and glyceraldehyde-3-phosphate, through the non-oxidative arm. Genetic data in yeast indicate that both the non-oxidative and oxidative arms are on their own, dispensable for cell viability. However, yeast do not tolerate simultaneous inactivation of both arms of the pathway, such as the combined loss of 6-phosphogluconate dehydrogenase (PGD) with either transketolase (TKT), transaldolase (TALD) or Ribulose Isomerase/Epimerase (RPI/ RPE), shown in Red. Given that no alternative pathways of Ribose-5-phosphate synthesis are known, it is very likely that cancer cells with 1p36 deletion encompassing PGD () would be entirely dependent on the non-oxidative arm of the pentose phosphate shunt, and as such, highly sensitive to inhibition of either TKT, TALD, RPI or RPE.

Possible Homo sapiens genes, matched automatically to the figure's text: PGD, RPE, TKT
